RHEA:12845: cyanophycinase

Enzyme classification: EC 3.4.15.6, cyanophycinase
Equation: [L-4-(L-arginin-2-N-yl)aspartate](n) + H2O = [L-4-(L-arginin-2-N-yl)aspartate](n-1) + L-4-(L-arginin-2-N-yl)aspartate
Left side:
- [L-4-(L-arginin-2-N-yl)aspartate](n): POLYMER:13728; formula C20H36N10O9(C10H17N5O4)n-2, charge (0)(0)n-2; polymer of CHEBI:137986
- H2O [water]: CHEBI:15377; formula H2O, charge 0; SMILES O
Right side:
- [L-4-(L-arginin-2-N-yl)aspartate](n-1): POLYMER:13734; formula C20H36N10O9(C10H17N5O4)n-3, charge (0)(0)n-3; polymer of CHEBI:137986
- L-4-(L-arginin-2-N-yl)aspartate [β-Asp-Arg zwitterion]: CHEBI:137991; formula C10H19N5O5, charge 0; SMILES NC(=[NH2+])NCCC[C@H](NC(=O)C[C@H]([NH3+])C(=O)[O-])C(=O)[O-]
Status: approved, chemically balanced.
Gene Ontology function: GO:0008241 peptidyl-dipeptidase activity
Cross-references: KEGG R09722

Enzymes curated in Swiss-Prot (7 proteins, 7 organisms):
- Synechocystis sp. (strain ATCC 27184 / PCC 6803 / Kazusa): cphB, Cyanophycinase (P73832; experimental; PMID:10429200, PMID:19591842)
- Geminocystis herdmanii (strain PCC 6308) (Synechocystis sp. (strain PCC 6308)): cphB, Cyanophycinase (P56946)
- Nostoc sp. (strain PCC 7120 / SAG 25.82 / UTEX 2576): cphB, Cyanophycinase (P58562)
- Pseudomonas anguilliseptica: cphE, Cyanophycinase (Q8KQN8)
- Synechococcus elongatus: cphB, Cyanophycinase (P0C8P2)
- Thermosynechococcus vestitus (strain NIES-2133 / IAM M-273 / BP-1): cphB, Cyanophycinase (P0C8P3)
- Trichormus variabilis (strain ATCC 29413 / PCC 7937) (Anabaena variabilis): cphB, Cyanophycinase (O86108)

Literature: PMID:14715021, PMID:19591842, PMID:11986309, PMID:16000772, PMID:10429200
